MNXR106251: Prostaglandin-g2 exchange

Reaction: prostaglandin G2 [side 1] = prostaglandin G2 [side 2]
Mass and charge balanced. Transport between compartments.
Compounds:
- prostaglandin G2 (MNXM1103934; chebi:82629), C20H31O6, charge -1, SMILES CCCCC[C@@H](/C=C/[C@@H]1[C@@H](C/C=C\CCCC(=O)[O-])[C@@H]2C[C@H]1OO2)OO

The same reaction in each source database:
- BiGG EX_HC02217_e (Prostaglandin-g2 exchange): Prostaglandin-g2 [model boundary] = Prostaglandin-g2 [extracellular]
- BiGG HMR_1306 (HMR 1306): Prostaglandin-g2 [endoplasmic reticulum] = Prostaglandin-g2 [cytosol]
- BiGG r2367 (Organic anion transporter 5 Utilized transport): Prostaglandin-g2 [cytosol] = Prostaglandin-g2 [extracellular]
